Text mining of the figure suggests these Homo sapiens genes: EGF, ERBB2, EGFR, MDM2, BCL2

Caption: Molecular events in cholangiocarcinogenesis. Chronic biliary inflammation and cholestasis lead to cellular changes leading to cholangiocarcinoma development and progression. Inflammatory cytokines induce iNOS (inducible nitric oxide synthase) in cholangiocytes, favoring mutagenesis, impaired DNA repair, and COX-2 up-regulation. Aberrant bile acid signaling contributes to the promotion of cholangiocyte growth via transactivation of the epidermal growth factor receptor (EGFR), and is also linked to activation of the COX-2 pathway. Alterations in various genetic and epigenetic molecular pathways selectively depicted in the figure then combine to promote the features of immortalization, evasion of apoptosis, autonomous proliferation, and invasion and metastasis characteristic of malignant cholangiocytes. MMP, matrix metalloproteinase; PDGF, platelet-derived growth factor; TGF, transforming growth factor; TNF, tumor necrosis factor.
Paper: Pathobiology of Biliary Epithelia and Cholangiocarcinoma: Proceedings of the Henry M. and Lillian Stratton Basic Research Single-Topic Conference. Alphonse E. Sirica, et al. Hepatology. ;48(6):2040-2046. PMC3724356, Fig. 2
Pathway figure: Molecular events in cholangiocarcinogenesis
